Monovinyl Chlorophyllide (cpd29997) in ModelSEED biochemistry

Formed in:
- NADPH + 2 H+ + Divinylprotochlorophyllide <=> NADP + Monovinyl Chlorophyllide (rxn34015, EC 1.3.1.75)
Consumed in:
- NADPH [inside] + Monovinyl Chlorophyllide [inside] <=> NADP [outside] + Chlorophyllide [inside] (rxn34016)